Organism: Homo sapiens
Source: DisGeNet, disease

Members (3):
1. AHR, CYP1A1, TNFRSF1A

Category: Hyperoxia